Pomgnt2 (MGI:MGI:2143424)
Organism: Mus musculus
Type: Gene Ontology causal activity model

Annotated activities:
- Pomgnt2 has protein O-acetylglucosaminyltransferase activity [sequence orthology: PMID 23929950]
Other statements:
- Pomgnt2 (located in endoplasmic reticulum) [sequence orthology: PMID 23929950]